SEMA3E: pathway-derived functional interactions
Reactome functional interaction network. Organism: Homo sapiens.

SEMA3E is acted on by [expression control] BATF, MEF2A, PAX5, RXRA, SPI1, TCF12.
SEMA3E is functionally linked, without direction, to [same complex, shared input] PLXND1.